MNXR205905: reaction in the MetaNetX namespace

Reaction: 1-Arachidonoyl-Glycero-3-Phosphocholine + cholesterol ester = Phosphatidylcholine + cholesterol
Not balanced or not checked.
Compounds:
- 1-Arachidonoyl-Glycero-3-Phosphocholine (MNXM1560700; vmhM:pcholar_hs), C28H51NO7P, charge 1, SMILES CCCCCC=CCC=CCC=CCC=CCCCC(=O)OCC(O)COP(=O)(O)OCC[N+](C)(C)C
- cholesterol ester (MNXM1564118; vmhM:xolest2_hs), C28H45O2*, charge 0, SMILES [*]C(=O)O[C@H]1CC[C@@]2(C)C(=CC[C@H]3[C@@H]4CC[C@H]([C@H](C)CCCC(C)C)[C@@]4(C)CC[C@@H]32)C1
- Phosphatidylcholine (MNXM1564056; vmhM:pchol_hs), C10H18NO8P*2, charge 0, SMILES [*]C(=O)OCC(COP(=O)([O-])OCC[N+](C)(C)C)OC([*])=O
- cholesterol (MNXM726122; chebi:16113), C27H46O, charge 0, SMILES CC(C)CCC[C@@H](C)[C@H]1CC[C@H]2[C@@H]3CC=C4C[C@@H](O)CC[C@]4(C)[C@H]3CC[C@]12C

The same reaction in each source database:
- VMH LCAT2e: cholesterol + Phosphatidylcholine => cholesterol ester + 1-Arachidonoyl-Glycero-3-Phosphocholine
